Possible Homo sapiens genes, matched automatically to the figure's text: STAT6, ARG1, IL1B, CCL22

Caption: Schematic Diagram of the Mechanism by Which Alveolar Echinococcus Secreted Molecules Drive M2 Polarization of Macrophages. Figure Legend: this figure illustrates the mechanism by which alveolar echinococcosis induces M2 polarization of host macrophages through secreted antigenic molecules and related factors. The parasite directly stimulates host macrophages by releasing soluble antigens, cyst fluid, or protoscoleces, activating RhoA-ROCK and MAPK signaling pathways, promoting the expression of M2 markers such as Arg-1 and IL-10, while inhibiting the upregulation of M1 markers such as iNOS and IL-12. Furthermore, the phytic acid secreted by the parasite chelates Ca2+ within macrophages, inhibiting the NF-κB signaling pathway, thereby attenuating pro-inflammatory responses and further promoting M2 polarization, Extracellular vehicles (EVs) containing miRNAs (e.g., miR-10a-5p, putatively) may target the STAT6/PPARγ/JAK-STAT pathway; this mechanism remains hypothetical and is depicted with dashed lines and question marks. These coordinated actions collectively drive macrophages toward an M2-like phenotype, resulting in active tissue remodeling, fibrosis promotion (via hepatic stellate cell activation and collagen deposition), and parasite immune evasion (Solid arrows indicate experimentally supported signaling or regulatory effects, T-shaped blunt lines indicate inhibition, dashed lines/dashed outlines indicate putative or incompletely validated mechanisms, and question marks indicate uncertain molecular targets or pathways)
Paper: Polarization of Hepatic Macrophages in Alveolar Echinococcosis and Its Role in Remodeling the Immune Microenvironment. Hai Xu, et al. Trop Med Infect Dis. 2026 Apr;11(4). PMC13119565, F3
Pathway figure: Mechanism by Which Alveolar Echinococcus Secreted Molecules Drive M2 Polarization of Macrophages
